PPA1 (pyrophosphatase (inorganic) 1)
Signalling relations curated in SPIKE. Organism: Homo sapiens.

Upstream: MYC activates (+) PPA1 by transcription regulation. MYC putative target genes [Zeller 2006, PMID 17093053]
Downstream: PPA1 inhibits (-) AKT1 by dephosphorylation [Fan 2008, PMID 18948619]
Interacts with: WIPI1 (Y2H) [PMID 16169070]; UNC119 (IP) [PMID 16169070]; SETDB1 (IP) [PMID 16169070]; TLX1 [PMID 9009195]; HSPB1 (IP) [PMID 16169070]; HSPB2 (Y2H) [PMID 16169070]; TP53 (IP) [PMID 16713569]